Ganglioside GM3 (d18:1(4E))
===========================

SwissLipids class SLM:000001008.
Abbreviation: GM3(d18:1(4E))
Synonyms: alpha-N-acetylneuraminosyl-(2->3)-beta-D-galactosyl-(1->4)-beta-D-glucosyl-(1<->1')-ceramide | alpha-N-acetylneuraminosyl-(2->3)-beta-D-galactosyl-(1->4)-beta-D-glucosyl-(1<->1')-N-acyl-sphing-4-enine | Ganglioside GM3 (d18:1(4E))
Parent class: Ganglioside GM3
Formula: C42H72N2O21R
SMILES: CCCCCCCCCCCCC\C=C\[C@@H](O)[C@H](CO[C@@H]1O[C@H](CO)[C@@H](O[C@@H]2O[C@H](CO)[C@H](O)[C@H](O[C@@]3(C[C@H](O)[C@@H](NC(C)=O)[C@@H](O3)[C@H](O)[C@H](O)CO)C([O-])=O)[C@H]2O)[C@H](O)[C@H]1O)NC([*])=O
ChEBI: CHEBI:60065
Lipid structures in the class: 85
PMIDs: 10092602, 10405317, 11298736, 11980897, 12629211, 15847605, 16934889, 18348864, 21675735, 22885356, 7890749, 7937974, 7980468, 8058740, 8123671, 8195250, 8631981, 8672428, 8706663, 9694901, 9822625, 9875239